Organism: Streptococcus pneumoniae SP9-BS68
Source: Abasy Atlas

Targets (9):
- acpP, acyl carrier protein
- CGSSp9BS68_02043, acetyl-CoA carboxylase subunit beta
- CGSSp9BS68_02048, acetyl-CoA carboxylase, carboxyl transferase, alpha subunit
- fabZ, (3R)-hydroxymyristoyl ACP dehydratase
- fabG, 3-ketoacyl-(acyl-carrier-protein) reductase
- CGSSp9BS68_01998, acyl carrier protein
- CGSSp9BS68_02038, biotin carboxylase subunit
- CGSSp9BS68_02003, enoyl-(acyl-carrier-protein) reductase
- CGSSp9BS68_02028, acetyl-CoA carboxylase biotin carboxyl carrier protein subunit

Regulon: CGSSp9BS68_01988 regulon
